Isoflavone (cpd00593) in ModelSEED biochemistry

formula C15H10O2, charge 0, mass 222.0; SMILES O=c1c(-c2ccccc2)coc2ccccc12; InChIKey GOMNOOKGLZYEJT-UHFFFAOYSA-N

KEGG C00799; MetaCyc ISOFLAVONE

Consumed in:
- S-Adenosyl-L-methionine + Isoflavone => S-Adenosyl-homocysteine + 4'-O-Methylisoflavone (rxn05075, EC 2.1.1.46)
- UDP-glucose + Isoflavone => UDP + Isoflavone 7-O-beta-D-glucoside (rxn05076, EC 2.4.1.170)
- NADPH + O2 + H+ + Isoflavone => H2O + NADP + 2'-Hydroxyisoflavone (rxn05099, EC 1.14.13.89)